MNXR167611: reaction in the MetaNetX namespace

Reaction: (3R)-hydroxy-(15Z,18Z,21Z,24Z)-triacontatetraenoyl-CoA + NADP(+) = 3-oxo-(15Z,18Z,21Z,24Z)-triacontatetraenoyl-CoA + H(+) + NADPH
Mass and charge balanced.

The same reaction in each source database:
- Rhea 39371: 3-oxo-(15Z,18Z,21Z,24Z)-triacontatetraenoyl-CoA + NADPH + H(+) = (3R)-hydroxy-(15Z,18Z,21Z,24Z)-triacontatetraenoyl-CoA + NADP(+)
